Cyanate hydratase (cynS, b0340, UniProt P00816); also called Cyanase, Cyanate hydrolase, Cyanate lyase

Organism: Escherichia coli K-12 MG1655
EC: 4.2.1.104
Location: Cytoplasmic
General function: Involved in cyanate hydratase activity
Specific function: Catalyzes the reaction of cyanate with bicarbonate to produce ammonia and carbon dioxide

Metabolites
Ammonia; Ammonium; Carbamic acid; Carbon dioxide; Carbonic acid; Cyanate; Hydrogen carbonate; Hydrogen ion

Gene Ontology
Function: binding; carbon-nitrogen lyase activity; carbon-oxygen lyase activity; catalytic activity; cyanate hydratase activity; DNA binding; hydro-lyase activity; lyase activity; nucleic acid binding
Process: cellular metabolic process; cyanate metabolic process; metabolic process; organic acid metabolic process

References
PMID 9278503, PMID 6336748, PMID 16738553, PMID 3301828, PMID 2822670, PMID 3049588, PMID 10801492